hanpo-GEM: Porphyrin and chlorophyll metabolism
Organism: Ogataea polymorpha
12 reactions and 12 genes.

reaction | equation | compartment | EC | gene rule | PMID
r_0081: 5-aminolevulinate synthase | H+ + L-glycine + succinyl-CoA -> 5-aminolevulinate + carbon dioxide + coenzyme A | mitochondrion | 2.3.1.37 | Hanpo2_17147 | -
r_0479: glutamyl-tRNA synthetase | ATP + L-glutamate + tRNA(Glu) -> AMP + diphosphate + Glu-tRNA(Glu) | cytoplasm | 6.1.1.17 | Hanpo2_89468 | -
r_0480: glutamyl-tRNA synthetase | ATP + L-glutamate + tRNA(Glu) -> AMP + diphosphate + Glu-tRNA(Glu) | mitochondrion | 6.1.1.17 | Hanpo2_15545 | 7607232
r_0935: porphobilinogen synthase | 2 5-aminolevulinate -> H+ + 2 H2O + porphobilinogen | cytoplasm | 4.2.1.24 | Hanpo2_88236 | -
r_0557: hydroxymethylbilane synthase | H2O + 4 porphobilinogen -> 4 ammonium + preuroporphyrinogen | cytoplasm | 2.5.1.61 | Hanpo2_15549 | -
r_1083: uroporphyrinogen-III synthase | preuroporphyrinogen -> H2O + uroporphyrinogen III | cytoplasm | 4.2.1.75 | Hanpo2_103670 | -
r_1081: uroporphyrinogen decarboxylase (uroporphyrinogen III) | 4 H+ + uroporphyrinogen III -> 4 carbon dioxide + coproporphyrinogen III | cytoplasm | 4.1.1.37 | Hanpo2_94825 | -
r_0304: coproporphyrinogen oxidase (O2 required) | coproporphyrinogen III + 2 H+ + oxygen -> 2 carbon dioxide + 2 H2O + protoporphyrinogen | cytoplasm | 1.3.3.3 | Hanpo2_15747 | -
r_1082: uroporphyrinogen methyltransferase | 2 S-adenosyl-L-methionine + uroporphyrinogen III -> H+ + precorrin-2 + 2 S-adenosyl-L-homocysteine | cytoplasm | 2.1.1.107 | Hanpo2_15927 | -
r_0942: protoporphyrinogen oxidase | 3 oxygen + 2 protoporphyrinogen -> 6 H2O + 2 protoporphyrin | mitochondrion | 1.3.3.4 | HEM14 | -
r_0436: ferrochelatase | iron(2+) + protoporphyrin -> ferroheme b + 2 H+ | mitochondrion | 4.99.1.1 | Hanpo2_16184 | -
r_0531: Heme O synthase | farnesyl diphosphate + ferroheme b + H2O -> diphosphate + heme o | mitochondrion | 2.5.1.- | Hanpo2_15831 | 11788607